RHEA:12140: deoxynucleoside kinase

Enzyme classification: EC 2.7.1.145, deoxynucleoside kinase
Equation: a 2'-deoxyribonucleoside + ATP = a 2'-deoxyribonucleoside 5'-phosphate + ADP + H(+)
Participants:
- a 2'-deoxyribonucleoside [2'-deoxyribonucleoside]: CHEBI:18274; formula C5H9O3R, charge 0; SMILES *[C@H]1C[C@H](O)[C@@H](CO)O1
- ATP [ATP(4−)]: CHEBI:30616; formula C10H12N5O13P3, charge -4; SMILES Nc1ncnc2c1ncn2[C@@H]1O[C@H](COP(=O)([O-])OP(=O)([O-])OP(=O)([O-])[O-])[C@@H](O)[C@H]1O
- a 2'-deoxyribonucleoside 5'-phosphate [2'-deoxynucleoside 5'-monophosphate(2−)]: CHEBI:65317; formula C5H8O6PR, charge -2; SMILES *[C@H]1C[C@H](O)[C@@H](COP(=O)([O-])[O-])O1
- ADP [ADP(3−)]: CHEBI:456216; formula C10H12N5O10P2, charge -3; SMILES Nc1ncnc2c1ncn2[C@@H]1O[C@H](COP(=O)([O-])OP(=O)([O-])[O-])[C@@H](O)[C@H]1O
- H(+) [hydron]: CHEBI:15378; formula H, charge 1; SMILES [H+]
Reaction SMILES (left to right): *[C@H]1C[C@H](O)[C@@H](CO)O1.NC1=NC=NC2=C1N=CN2[C@@H]1O[C@H](COP(=O)([O-])OP(=O)([O-])OP(=O)([O-])[O-])[C@@H](O)[C@H]1O>>*[C@H]1C[C@H](O)[C@@H](COP(=O)([O-])[O-])O1.NC1=NC=NC2=C1N=CN2[C@@H]1O[C@H](COP(=O)([O-])OP(=O)([O-])[O-])[C@@H](O)[C@H]1O.[H+]
Status: approved, chemically balanced.
Gene Ontology function: GO:0019136 deoxynucleoside kinase activity
Cross-references: MetaCyc 2.7.1.145-RXN; KEGG R05806
General form of 5 reaction(s):
- thymidine + ATP = dTMP + ADP + H(+) (RHEA:19129)
- 2'-deoxyguanosine + ATP = dGMP + ADP + H(+) (RHEA:19201)
- 2'-deoxyadenosine + ATP = dAMP + ADP + H(+) (RHEA:23452)
- 2'-deoxyuridine + ATP = dUMP + ADP + H(+) (RHEA:28206)
- 2'-deoxycytidine + ATP = dCMP + ADP + H(+) (RHEA:46040)

Enzymes curated in Swiss-Prot (1 proteins, 1 organisms):
- Drosophila melanogaster (Fruit fly): dnk, Deoxynucleoside kinase (Q9XZT6; experimental; PMID:10446143, PMID:10692477, PMID:16008571, PMID:9461577)

Literature: PMID:9461577, PMID:10692477, PMID:16008571, PMID:10446143
